Methanogenesis: Coenzyme F420 in Methanothermobacter thermautotrophicus str. Delta H
Subsystem of Casini2022 - genome scale metabolic model (iMTD22IC) of Methanothermobacter thermautotrophicus Delta H (BioModels MODEL2211290001), a genome-scale metabolic model of Methanothermobacter thermautotrophicus str. Delta H. It holds 9 reactions and 8 genes.

1. FucA: L-fuculose 1-phosphate aldolase (FCLPA), EC 4.1.2.17
   L-Fuculose 1-phosphate ⇌ Glycerone phosphate, Dihydroxyacetone phosphate + (S)-Lactaldehyde  (cytosol)
   Genes: ISG35_06710

2. GRE2: L-Lactaldehyde:NADP+ 1-oxidoreductase (LALDO3), EC 1.1.1.283
   Intracellular proton, H+_c + Methylglyoxal, Pyruvaldehyde, 2-Oxopropanal + NADPH ⇌ (S)-Lactaldehyde + NADP+, coenzyme II  (cytosol)
   Genes: ISG35_08415

3. CofA: Lactaldehyde dehydrogenase (LCADi), EC 1.2.1.22
   (S)-Lactaldehyde + NAD+ + H2O ⇌ (S)-Lactate + NADH + 2 Intracellular proton, H+_c  (cytosol)
   Genes: ISG35_04630

4. CofGH: F0 synthase, 7,8-didemethyl-8-hydroxy-5-deazariboflavin synthase (CofGH), EC 2.5.1.147
   L-Tyrosine + 5-Amino-6-(1-D-ribitylamino)uracil, 4-(1-D-Ribitylamino)-5-aminouracil, ARP + 2 S-Adenosyl-L-methionine, SAM ⇌ 7,8-Didemethyl-8-hydroxy-5-deazariboflavin, Fo + 2 L-Methionine + 2 5'-Deoxyadenosine, 5'-da + 2-iminoacetate, Dehydroglycine + Ammonia + 2 Intracellular proton, H+_c  (cytosol)
   Genes: ISG35_05700 and ISG35_03845

5. CofD: LPPG:FO 2-phospho-l-lactate transferase (LPFPLT), EC 2.7.8.28
   7,8-Didemethyl-8-hydroxy-5-deazariboflavin, Fo + (2S)-Lactyl-2-diphospho-5'-guanosine ⇌ Oxidized Coenzyme F420-0 + Guanosine 5'-monophosphate + Intracellular proton, H+_c  (cytosol)
   Genes: ISG35_04815

6. CofE: F420 0: gamma glutamyl ligase (GF4GL_0), EC 6.3.2.31
   Oxidized Coenzyme F420-0 + Guanosine 5'-triphosphate + L-Glutamate → Coenzyme F420-1 + Guanosine 5'-diphosphate + Phosphate + Intracellular proton, H+_c  (cytosol)
   Genes: ISG35_04820

7. CofE: F420 0: gamma glutamyl ligase (GF4GL_1), EC 6.3.2.34
   Coenzyme F420-1 + Guanosine 5'-triphosphate + L-Glutamate → oxidized coenzyme F420 (8-hydroxy-5-deazaflavin) + Guanosine 5'-diphosphate + Phosphate + Intracellular proton, H+_c  (cytosol)
   Genes: ISG35_04820

8. CofB: l-Lactate kinase (2PLS)
   Guanosine 5'-triphosphate + (S)-Lactate → Guanosine 5'-diphosphate + Intracellular proton, H+_c + (2S)-2-Phospholactate  (cytosol)

9. CofC: 2-phospho-l-lactate guanylyltransferase (LPPGS), EC 2.7.7.68
   (2S)-2-Phospholactate + Guanosine 5'-triphosphate → (2S)-Lactyl-2-diphospho-5'-guanosine + Diphosphate  (cytosol)
   Genes: ISG35_02830